Organism: Homo sapiens

Regulation collected from pathway and interaction resources:
FOXP3 (Forkhead box protein P3) regulates transcription of [this gene product] [HTRIdb; PMID 20554955]

Intercellular roles and location: intracellular, transmembrane

Target: KIAA1549
Identifier: Q9HCM3
Protein name: UPF0606 protein KIAA1549